10-decarboxymethylaclacinomycin T (cpd34267) in ModelSEED biochemistry

formula C28H34NO9, charge 1, mass 528.578; SMILES CC[C@@]1(O)C[C@H](O[C@H]2C[C@H]([NH+](C)C)[C@H](O)[C@H](C)O2)c2c(cc3c(c2O)C(=O)c2c(O)cccc2C3=O)[C@H]1O; InChIKey IWALHFMBCZSCRZ-SONOWFOZSA-O

Synonyms: (1R,2R,4S)-2-ethyl-1,2,7-trihydroxy-6,11-dioxo-4-{[2,3,6-trideoxy-3-(dimethylazaniumyl)-alpha-L-lyxo-hexopyranosyl]oxy}-1,2,3,4,6,11-hexahydrotetracen-5-olate

MetaCyc CPD-15784; ChEBI 85430

Formed in:
- O2 + H+ + Donor-H2 + 15-Demethylaclacinomycin T <=> H2O + CO2 + Acceptor + 10-decarboxymethylaclacinomycin T (rxn46616)
- O2 + 3 H+ + Donor-H2 + 15-Demethylaclacinomycin T <=> H2O + CO2 + Sulfur-Acceptors + 10-decarboxymethylaclacinomycin T (rxn52156)